FOXI1 (forkhead box I1)
Signalling relations curated in SPIKE. Organism: Homo sapiens.

- Upstream: FGF3 activates (+) FOXI1 [Nissen 2003, PMID 12702667]
- Downstream: FOXI1 activates (+) PAX8 [Nissen 2003, PMID 12702667]
- Downstream: FOXI1 activates (+) SIX1 by transcription regulation [Bricaud 2006, PMID 17035528]